Curated chemical-gene interactions, Comparative Toxicogenomics Database
Organism: organism not stated

The compound affects the activity of protein:
- ALK, FGFR3 (PMID 20231546)

The compound results in decreased activity of protein:
- MET (PMID 20231546)

Compound: PF-04254644 (MeSH C551178)
